N-terminal acetyltransferase 2 (NAT2, YGR147C, UniProt P37293); also called Amino-terminal, alpha-amino, acetyltransferase 2

Organism: Saccharomyces cerevisiae S288C
EC: 2.3.1.-
Location: Cytoplasm (Probable)
General function: Involved in peptide alpha-N-acetyltransferase activity
Specific function: N-terminal acetylation of proteins. N-acetylation plays a role in normal eukaryotic translation and processing, protect against proteolytic degradation and protein turnover. NAT2 acts on proteins with a N-terminal methionine

Metabolites
Coenzyme A; Acetyl-CoA

References
PMID 8175741, PMID 8585325, PMID 9169869, PMID 14562106